L-isoleucine biosynthesis in Neisseria gonorrhoeae (strain ATCC 700825 / FA 1090)

Class: Amino-acid biosynthesis

Sub-pathway: L-isoleucine from 2-oxobutanoate
Step 2 of 4: Ketol-acid reductoisomerase (NADP(+)), gene ilvC (NGO_1233), UniProt Q5F7E5, EC 1.1.1.86
  (2R)-2,3-dihydroxy-3-methylbutanoate + NADP(+) = (2S)-2-acetolactate + NADPH + H(+) [RHEA:22068]
  (2R,3R)-2,3-dihydroxy-3-methylpentanoate + NADP(+) = (S)-2-ethyl-2-hydroxy-3-oxobutanoate + NADPH + H(+) [RHEA:13493]
  Cofactors: Mg(2+)
  Function: Involved in the biosynthesis of branched-chain amino acids (BCAA). Catalyzes an alkyl-migration followed by a ketol-acid reduction of (S)-2-acetolactate (S2AL) to yield (R)-2,3-dihydroxy-isovalerate. In the isomerase reaction, S2AL is rearranged via a Mg-dependent methyl migration to produce 3-hydroxy-3-methyl-2-ketobutyrate (HMKB). In the reductase reaction, this 2-ketoacid undergoes a metal-dependent reduction by NADPH to yield (R)-2,3-dihydroxy-isovalerate.
  Evidence for the pathway: by sequence model
Step 3 of 4: Dihydroxy-acid dehydratase, gene ilvD (NGO_0809), UniProt Q5F8G6, EC 4.2.1.9
  (2R)-2,3-dihydroxy-3-methylbutanoate => 3-methyl-2-oxobutanoate + H2O [RHEA:24809]
  (2R,3R)-2,3-dihydroxy-3-methylpentanoate => (S)-3-methyl-2-oxopentanoate + H2O [RHEA:27694]
  Cofactors: [2Fe-2S] cluster, Mg(2+)
  Function: Functions in the biosynthesis of branched-chain amino acids. Catalyzes the dehydration of (2R,3R)-2,3-dihydroxy-3-methylpentanoate (2,3-dihydroxy-3-methylvalerate) into 2-oxo-3-methylpentanoate (2-oxo-3-methylvalerate) and of (2R)-2,3-dihydroxy-3-methylbutanoate (2,3-dihydroxyisovalerate) into 2-oxo-3-methylbutanoate (2-oxoisovalerate), the penultimate precursor to L-isoleucine and L-valine, respectively.
  Evidence for the pathway: by sequence model
